Cd209a (MGI:MGI:2157942)
Organism: Mus musculus
Type: Gene Ontology causal activity model

Annotated activities:
- Cd209a has D-mannose binding [direct assay: PMID 16682406]
- Cd209a has carbohydrate binding [sequence similarity: PMID 11581173]
- Cd209a has carbohydrate derivative binding [direct assay: PMID 7820555]
- Cd209a acts causally upstream of or within regulation of T cell proliferation [sequence orthology: GO_REF:0000008]
Other statements:
- Cd209a (located in cell surface (part of dendritic cell)) [direct assay: PMID 16569675]
- Cd209a (located in membrane) [sequence similarity: PMID 11581173]